One subsystem of Sco-GEM, a genome-scale metabolic model of Streptomyces coelicolor A3(2): 3 reactions and 3 genes.
The model file names no subsystems; reactions are grouped by the subsystem or pathway that their identifiers have in BiGG, VMH, KEGG or MetaCyc, so a group may be only a fragment of its pathway.

reaction | equation | compartment | EC | gene rule | PMID
2-phospho-3-sulfolactate phosphohydrolase | H2O + (2R)-phospho-3-sulfolactate -> (2R)-3-sulfolactate + Phosphate | cytoplasm | 3.1.3.71 | G_SCO7611 | -
4-hydroxyphenylpyruvate:5-amino-6-(D-ribitylamino)uracil 4-hydroxybenzyltransferase | 3-(4-Hydroxyphenyl)pyruvate + 4-(1-D-Ribitylamino)-5-aminouracil + 2 S-Adenosyl-L-methionine + H2O <-> 2 5'-Deoxyadenosine + 7,8-Didemethyl-8-hydroxy-5-deazariboflavin + 2 H+ + 2 L-Methionine + Ammonium + Oxalate | cytoplasm | 2.5.1.77 | fbiC | -
formate dehydrogenase | Formate + Nicotinamide adenine dinucleotide <-> CO2 + Nicotinamide adenine dinucleotide - reduced | cytoplasm | 1.17.1.9 | SC4B5.11c | -

Subsystem: Methane metabolism